Automatic matches of the figure's words to Homo sapiens gene names (unchecked): TRAF3, MAP3K14, TAB3

Caption: Models of the positive regulatory feedback loop of p65/miR-27a-3p/TAB3/NF-κB axis. Transcriptionally activation of miR-27a-3p by p65 overexpression enhanced TAB3 expression, and subsequently activated the NF-κB signaling pathway and is involved in the malignant potential of cervical cancer cells, which presents the positive feedback regulatory loop and its involvement in cervical tumorigenesis. TAB3, TGF-β activated kinase 1 binding protein 3; EMT, epithelial-mesenchymal transition; TRAF3, TNF receptor associated factor 3; MAP3K14, mitogen-activated protein kinase kinase kinase 14
Paper: miR‑27a‑3p upregulation by p65 facilitates cervical tumorigenesis by increasing TAB3 expression and is involved in the positive feedback loop of NF‑κB signaling. Min Li, et al. Oncol Rep. 2023 Jul;50(1). PMC10236263, F6
Pathway figure: Models of the positive regulatory feedback loop of p65/miR-27a-3p/TAB3/NFKB axis
